Regulon: PhoP regulon
Organism: Escherichia coli K-12 MG1655
Source: RegulonDB 14.5
Regulator type: transcription factor
Targets: 60 genes (46 activated, 11 repressed, 3 both)
Site symmetry: direct-repeat
Sequences: binding site in capitals, flanks in lower case
PhoP is a dual transcriptional regulator that is activated in response to low extracellular levels of divalent cations, e.g., magnesium or calcium . In Escherichia coli K-12, PhoP activates transcription of a large collection of genes involved in Mg2+ homeostasis, resistance to antimicrobial peptides, acid resistance, and LPS modification . PhoP belongs to the OmpR/PhoB subfamily of response regulators characterized by a winged-helix DNA-binding domain. The structure of the N-terminal receiver domain has been solved in the absence and presence of the phosphoryl analog beryllofluoride . PhoP is phosphorylated and thereby activated by its cognate sensor kinase PhoQ at a low extracellular concentration of magnesium. At high levels of magnesium the phospho-PhoP phosphatase activity of the sensor protein is induced . Z nucleotides [ZMP (5-aminoimidazole-4-carboxamide-1-beta-D-ribofuranosyl 5-monophosphate) and/or ZTP (5-aminoimidazole-4-carboxamide-1-beta-D-ribofuranosyl 5-triphosphate)] can act as direct phosphodonors to PhoP in vivo, activating it in a PhoQ-independent manner when they accumulate . Regulation of the PhoQ/PhoP system is connected to the EvgS/EvgA system through the small inner membrane protein B1500.
Encoded by: phoP
Also called: PhoP; PhoP response regulator
Active forms: DNA-binding transcriptional dual regulator PhoP-phosphorylated

Regulated transcription units and genes:
- mgrR (promoter mgrRp, sigma70): mgrR, small regulatory RNA MgrR
    activator when phosphorylated, site tgattaaccgAGTTTAAGCTCCGTTTAacattcattg at -44.0 from the transcription start; weak evidence (a person inferred or reviewed a computer inference of sequence function based on similarity to a consensus sequence.; gene expression analysis). PMID 19889087
- mgtS (promoter mgtSp, sigma70): mgtS, small protein MgtS
    activator when phosphorylated, site ataaagatttAATTCAGCCTTCGTTTAggttacctct at -35.0 from the transcription start; weak evidence (a person inferred or reviewed a computer inference of sequence function based on similarity to a consensus sequence.; gene expression analysis). PMID 19889087
- ompT (promoter ompTp): ompT, DLP12 prophage; omptin family outer membrane protease OmpT
    activator when phosphorylated, site cattcaatacTAAACAAAATATAAACAGtggagcaata at -59.5 from the transcription start; confirmed evidence (a person inferred or reviewed a computer inference of sequence function based on similarity to a consensus sequence.; automated inference based on similarity to consensus sequences; binding of purified proteins; site mutation; gene expression analysis; green fluorescent protein reporter gene assay evidence). PMID 12813061, 15703297, 36533918
- hdeAB-yhiD (promoter hdeAp, sigma70): hdeA, periplasmic acid stress chaperone HdeA; hdeB, periplasmic acid stress chaperone HdeB; yhiD, inner membrane protein YhiD
    activator when phosphorylated, site atattttccaTCAACATGACATATACAgaaaaccagg at -32.0 from the transcription start; strong evidence (a person inferred or reviewed a computer inference of sequence function based on similarity to a consensus sequence.; binding of purified proteins; gene expression analysis). PMID 15703297
- gadW (promoter gadWp2): gadW, DNA-binding transcriptional dual regulator GadW
    activator when phosphorylated, site catttttttaTAAACATAAGCTATACGctgtgcgaaa at -28.0 from the transcription start; strong evidence (a person inferred or reviewed a computer inference of sequence function based on similarity to a consensus sequence.; binding of purified proteins; gene expression analysis). PMID 15703297
- hdeD (promoter hdeDp, sigma70): hdeD, acid-resistance membrane protein
    activator when phosphorylated, site cctggttttcTGTATATGTCATGTTGAtggaaaatat at -137.0 from the transcription start; strong evidence (a person inferred or reviewed a computer inference of sequence function based on similarity to a consensus sequence.; binding of purified proteins; gene expression analysis). PMID 15703297
- gadEF (promoter gadEp1, sigma38): gadE, DNA-binding transcriptional activator GadE; gadF, small regulatory RNA GadF
    activator when phosphorylated, site ttttgtttgcTATTTACAAGCTGATAAcaaccaggaa at -85.0 from the transcription start; weak evidence (a person inferred or reviewed a computer inference of sequence function based on similarity to a consensus sequence.; gene expression analysis). PMID 15703297
- iraM (promoter iraMp1): iraM, anti-adaptor protein IraM
    activator when phosphorylated, site aatctcatttTGTTTAACATCCATTGAgattccttgc at -68.0 from the transcription start; strong evidence (a person inferred or reviewed a computer inference of sequence function based on similarity to a consensus sequence.; binding of purified proteins; gene expression analysis). PMID 18383615, 21193607
    activator when phosphorylated, site ataatgtttaGCAAATTGGCACAAAGtagcataaag at -199.5 from the transcription start; weak evidence (a person inferred or reviewed a computer inference of sequence function based on similarity to a consensus sequence.; gene expression analysis). PMID 18383615
- safA-ydeO (promoter safAp, sigma70): safA, two-component system connector SafA; ydeO, DNA-binding transcriptional dual regulator YdeO
    repressor when phosphorylated, site ttaagcatacTGATTAACGATTTTTAAcgttatccgc at 33.0 from the transcription start; strong evidence (a person inferred or reviewed a computer inference of sequence function based on similarity to a consensus sequence.; site mutation; gene expression analysis). PMID 20603130
    repressor when phosphorylated, site tttttaacgtTATCCGCTAAATAAACAtatttgaaat at 53.0 from the transcription start; strong evidence (a person inferred or reviewed a computer inference of sequence function based on similarity to a consensus sequence.; site mutation; gene expression analysis). PMID 20603130
- ydeP (promoter ydePp, sigma70): ydeP, putative oxidoreductase YdeP
    repressor when phosphorylated, site taacttatcgTATTTAATCTATTGTTTAacgataatag at 34.5 from the transcription start; weak evidence (a person inferred or reviewed a computer inference of sequence function based on similarity to a consensus sequence.; gene expression analysis). PMID 20603130
- cysB (promoter cysBp, sigma70): cysB, DNA-binding transcriptional dual regulator CysB
    activator when phosphorylated, site acctatacacTAAGGCTATAAATGATATAGTGGttatagttag at -43.0 from the transcription start; weak evidence (automated inference based on similarity to consensus sequences; a person inferred or reviewed a computer inference of sequence function based on similarity to a consensus sequence.). PMID 20718955
- glgBXCAP (promoter glgBp, sigma70): glgB, 1,4-α-glucan branching enzyme; glgX, limit dextrin α-1,6-glucohydrolase; glgC, glucose-1-phosphate adenylyltransferase; glgA, glycogen synthase; glgP, glycogen phosphorylase
    activator when phosphorylated, site gatgtttcatGATTTACCGGGAGTTAAatagagcatt at -34.0 from the transcription start; weak evidence (automated inference based on similarity to consensus sequences; gene expression analysis). PMID 21029047
- glgAP (promoter glgAp, sigma70): glgA, glycogen synthase; glgP, glycogen phosphorylase
    activator when phosphorylated; weak evidence (gene expression analysis). PMID 21029047
- iraM (promoter iraMp2, sigma70): iraM, anti-adaptor protein IraM
    activator when phosphorylated, site aatctcatttTGTTTAACATCCATTGAgattccttgc at -35.0 from the transcription start; strong evidence (a person inferred or reviewed a computer inference of sequence function based on similarity to a consensus sequence.; binding of purified proteins; gene expression analysis). PMID 18383615, 21193607
- queE: queE, putative 7-carboxy-7-deazaguanine synthase QueE
    activator when phosphorylated; strong evidence (binding of purified proteins; gene expression analysis). PMID 27471053
- clpS (promoter clpSp): clpS, specificity factor for ClpA-ClpP chaperone-protease complex
    repressor when phosphorylated, site gacaaggggcAGGTATGAATCAAAAATttgaagcagt at -7.0 from the transcription start; strong evidence (inferred by a human based on computational evidence; binding of cellular extracts; gene expression analysis). PMID 29686082
- hdeAB-yhiD (promoter hdeAp2, sigma38): hdeA, periplasmic acid stress chaperone HdeA; hdeB, periplasmic acid stress chaperone HdeB; yhiD, inner membrane protein YhiD
    activator when phosphorylated, site atattttccaTCAACATGACATATACAgaaaaccagg at -32.0 from the transcription start; strong evidence (a person inferred or reviewed a computer inference of sequence function based on similarity to a consensus sequence.; binding of purified proteins; gene expression analysis). PMID 15703297
- hdeD (promoter hdeDp2, sigma38): hdeD, acid-resistance membrane protein
    activator when phosphorylated, site cctggttttcTGTATATGTCATGTTGAtggaaaatat at -137.0 from the transcription start; strong evidence (a person inferred or reviewed a computer inference of sequence function based on similarity to a consensus sequence.; binding of purified proteins; gene expression analysis). PMID 15703297
- ryjB: ryjB, small RNA RyjB
    activator when phosphorylated; weak evidence (gene expression analysis). PMID 34967409
- rmf: rmf, ribosome modulation factor
    repressor when phosphorylated; strong evidence (binding of purified proteins; quantitative reverse transcription polymerase chain reaction evidence). PMID 36902154
- rsd: rsd, regulator of sigma D
    repressor when phosphorylated; strong evidence (binding of purified proteins; quantitative reverse transcription polymerase chain reaction evidence). PMID 36902154
- fadL (promoter fadLp, sigma38): fadL, long-chain fatty acid outer membrane channel / bacteriophage T2 receptor
    activator when phosphorylated, site ttccggaaagTGCTGCTCCAGTTGTTAAttctgcaaaa at -191.5 from the transcription start; weak evidence (automated inference based on similarity to consensus sequences; gene expression analysis). PMID 15883881
- purHD (promoter purHp, sigma70): purH, bifunctional AICAR transformylase/IMP cyclohydrolase; purD, phosphoribosylamine—glycine ligase
    activator when phosphorylated, site taaacttcgtAATGAATTACGTGTTCActcttgagac at -479.0 from the transcription start; weak evidence (automated inference based on similarity to consensus sequences; gene expression analysis). PMID 15883881
- acrAB (promoter acrAp, sigma70): acrA, multidrug efflux pump membrane fusion lipoprotein AcrA; acrB, multidrug efflux pump RND permease AcrB
    repressor when phosphorylated, site cgcagcaatgGGTTTATTAACTTTTGAccattgacca at 32.0 from the transcription start; weak evidence (gene expression analysis). PMID 15883881
- phoPQ (promoter phoPp2): phoP, DNA-binding transcriptional dual regulator PhoP; phoQ, sensor histidine kinase PhoQ
    activator when phosphorylated, site cctccccgctGGTTTATTTAATGTTTAcccccataac at -8.0 from the transcription start; strong evidence (a person inferred or reviewed a computer inference of sequence function based on similarity to a consensus sequence.; binding of purified proteins; automated inference based on similarity to consensus sequences; gene expression analysis). PMID 10464230, 12813061, 15126461, 15883881
- phoPQ (promoter phoPp1): phoP, DNA-binding transcriptional dual regulator PhoP; phoQ, sensor histidine kinase PhoQ
    repressor when phosphorylated, site cctccccgctGGTTTATTTAATGTTTAcccccataac at -33.0 from the transcription start; strong evidence (a person inferred or reviewed a computer inference of sequence function based on similarity to a consensus sequence.; binding of purified proteins; automated inference based on similarity to consensus sequences; gene expression analysis). PMID 10464230, 12813061, 15126461, 15883881
- malS (promoter malSp, sigma70): malS, α-amylase
    activator when phosphorylated, site caaatctgaaACTATGTCACGTGTTAAcgattcagat at -161.0 from the transcription start; weak evidence (automated inference based on similarity to consensus sequences; gene expression analysis). PMID 15883881
- argD (promoter argDp, sigma70): argD, N-acetylornithine aminotransferase / N-succinyldiaminopimelate aminotransferase
    repressor when phosphorylated, site ttgtggttatAATTTCACATTTGTTTAtgcgtaacag at 11.0 from the transcription start; weak evidence (automated inference based on similarity to consensus sequences; gene expression analysis). PMID 15883881
- nagA (promoter nagAp): nagA, N-acetylglucosamine-6-phosphate deacetylase
    activator when phosphorylated, site aaaattcatcTGTTTATGGGCGGTGTAggtaacgacg at -31.0 from the transcription start; strong evidence (a person inferred or reviewed a computer inference of sequence function based on similarity to a consensus sequence.; binding of purified proteins; gene expression analysis). PMID 12813061
- hemL (promoter hemLp, sigma28): hemL, glutamate-1-semialdehyde 2,1-aminomutase
    activator when phosphorylated, site agcagcctgaTGTTTGACGAGTATTTAacttgttatg at -31.0 from the transcription start; strong evidence (a person inferred or reviewed a computer inference of sequence function based on similarity to a consensus sequence.; binding of purified proteins; gene expression analysis). PMID 12813061
- pagP (promoter pagPp): pagP, Lipid A palmitoyltransferase
    activator when phosphorylated, site atgttgggtcTATTAAGGTTATGTTAAttgtagcttt at -32.0 from the transcription start; weak evidence (a person inferred or reviewed a computer inference of sequence function based on similarity to a consensus sequence.; gene expression analysis). PMID 15126461
- ybjG (promoter ybjGp): ybjG, undecaprenyl pyrophosphate phosphatase
    activator when phosphorylated, site agctacgcttTCTTTAAGTTTTATTTAacctatgccc at -32.0 from the transcription start; weak evidence (a person inferred or reviewed a computer inference of sequence function based on similarity to a consensus sequence.; gene expression analysis). PMID 15126461
- yrbL (promoter yrbLp): yrbL, protein kinase-like domain-containing protein YrbL
    activator when phosphorylated, site taagaggcatTGTTTAGGTTTTGTTTAagttaatcga at -28.0 from the transcription start; strong evidence (a person inferred or reviewed a computer inference of sequence function based on similarity to a consensus sequence.; binding of purified proteins; automated inference based on similarity to consensus sequences; gene expression analysis). PMID 12813061, 15883881
- borD (promoter borDp): borD, DLP12 prophage; prophage lipoprotein BorD
    activator when phosphorylated, site ttcaactcatTGTTTAGGGTTTGTTTAattttctaca at -33.0 from the transcription start; strong evidence (a person inferred or reviewed a computer inference of sequence function based on similarity to a consensus sequence.; binding of purified proteins). PMID 12813061
- rstAB (promoter rstAp): rstA, DNA-binding transcriptional regulator RstA; rstB, sensor histidine kinase RstB
    activator when phosphorylated, site gatgaaaactTGTTTAGAAACGATTGAtagtaagtaa at -44.0 from the transcription start; strong evidence (a person inferred or reviewed a computer inference of sequence function based on similarity to a consensus sequence.; binding of purified proteins; automated inference based on similarity to consensus sequences; gene expression analysis). PMID 12813061, 15883881, 17468243
- slyB (promoter slyBp1): slyB, outer membrane lipoprotein SlyB
    activator when phosphorylated, site atgaatgtttTGTTTATAATTGGTTGAtcctactttc at -33.0 from the transcription start; strong evidence (a person inferred or reviewed a computer inference of sequence function based on similarity to a consensus sequence.; binding of purified proteins; gene expression analysis). PMID 12813061
- slyB (promoter slyBp2): slyB, outer membrane lipoprotein SlyB
    repressor when phosphorylated, site atgaatgtttTGTTTATAATTGGTTGAtcctactttc at -4.0 from the transcription start; strong evidence (a person inferred or reviewed a computer inference of sequence function based on similarity to a consensus sequence.; binding of purified proteins; gene expression analysis). PMID 12813061
- rutABCDEFG (promoter rutAp, sigma54): rutA, pyrimidine monooxygenase RutA; rutB, ureidoacrylate amidohydrolase; rutC, 3-aminoacrylate deaminase; rutD, putative aminoacrylate hydrolase RutD; rutE, probable malonic semialdehyde reductase; rutF, FMN reductase RutF; rutG, pyrimidine:H+ symporter
    activator when phosphorylated, site tatgtgcaacTGTTTTGACCGTTTAgtccactttt at -106.0 from the transcription start; weak evidence (automated inference based on similarity to consensus sequences; gene expression analysis). PMID 15883881
- metBL (promoter metBp, sigma70): metB, O-succinylhomoserine(thiol)-lyase / O-succinylhomoserine lyase; metL, fused aspartate kinase/homoserine dehydrogenase 2
    activator when phosphorylated, site tattgacgtcCATTAACACAATGTTTActctggtgcc at -20.0 from the transcription start; weak evidence (automated inference based on similarity to consensus sequences; gene expression analysis). PMID 15883881
- mgtA (promoter mgtAp1, sigma70): mgtL, leader peptide MgtL; mgtA, Mg2+ importing P-type ATPase
    activator when phosphorylated, site ggtaaagtctGGTTTATCGTTGGTTTAgttgtcagca at -34.0 from the transcription start; confirmed evidence (site mutation; a person inferred or reviewed a computer inference of sequence function based on similarity to a consensus sequence.; binding of purified proteins; gene expression analysis). PMID 12366850, 12813061, 10464230, 12123454
- treR (promoter treRp3, sigma70): treR, DNA-binding transcriptional repressor TreR
    repressor when phosphorylated, site tgctgacaacTAAACCAACGATAAACCagactttacc at -50.0 from the transcription start; confirmed evidence (site mutation; a person inferred or reviewed a computer inference of sequence function based on similarity to a consensus sequence.; binding of purified proteins; gene expression analysis). PMID 12813061, 12123454, 10464230
- treR (promoter treRp4, sigma70): treR, DNA-binding transcriptional repressor TreR
    repressor when phosphorylated, site tgctgacaacTAAACCAACGATAAACCagactttacc at 19.0 from the transcription start; confirmed evidence (site mutation; a person inferred or reviewed a computer inference of sequence function based on similarity to a consensus sequence.; binding of purified proteins; gene expression analysis). PMID 12123454, 12813061, 10464230
- mgrB (promoter mgrBp): mgrB, PhoQ kinase inhibitor
    activator when phosphorylated, site aatatcgacaTAGTTAGGCGCTGTTTAactaacgcat at -33.0 from the transcription start; strong evidence (a person inferred or reviewed a computer inference of sequence function based on similarity to a consensus sequence.; binding of purified proteins; gene expression analysis). PMID 12813061, 15126461, 10464230
- dcuD (promoter dcuDp1, sigma70): dcuD, putative transporter DcuD
    repressor when phosphorylated, site ataacatcgtTGTTTTCAATCTGCCGTTTAtgggattgac at 56.5 from the transcription start; weak evidence (automated inference based on similarity to consensus sequences; gene expression analysis). PMID 15883881
- tolC-ygiBC (promoter tolCp2): tolC, outer membrane channel TolC; ygiB, DUF1190 domain-containing protein YgiB; ygiC, peptide—spermidine ligase YgiC
    activator when phosphorylated, site atttcagcgaCGTTTGACTGCCGTTTGagcagtcatg at -46.0 from the transcription start; weak evidence (a person inferred or reviewed a computer inference of sequence function based on similarity to a consensus sequence.; gene expression analysis). PMID 14523115
